# C1y-C2b:O2x-*:C1b+C1y-C1b+C2b; C1y-C2b:O2x-*:C1y+C2b-C2b+C2b; O1a-O2a:*-O1a:C1c-C1c; O2x-O1a:C1y+C1y+*-*+*+O2a:*-*
KEGG reaction class RC01725 (atom-type changes at the reaction centre, the different atoms and the matched atoms)

Substrate-product pairs
- 15(S)-HPETE / 15H-11,12-EETA

Reactions
- 15(S)-HPETE <=> 15H-11,12-EETA (R07042)

Pathways
- Arachidonic acid metabolism (rn00590)
- Metabolic pathways (rn01100)

Orthologs
- cytochrome P450 family 2 subfamily C [EC:1.14.14.1] (K07413)
- cytochrome P450 family 2 subfamily J [EC:1.14.14.1 1.14.14.73 1.14.14.74 1.14.14.75] (K07418)
- cytochrome P450 family 2 subfamily C8 [EC:1.14.14.1] (K17718)
